DAMPs in bacterial clearance
DAMP signaling networks: from receptors to diverse pathophysiological functions. Ruochan Chen, et al. J Adv Res. 2026 May;83(NA). PMC13131529, F6

DAMPs in bacterial clearance. Upon bacterial infection, DAMPs are released to enhance bacterial eradication through direct pathogen killing and the orchestration of innate and adaptive immune responses. Notably, histones have demonstrated robust antibacterial activity against a range of pathogens, like Salmonella typhimurium, Escherichia coli, and Staphylococcus aureus. Additionally, NETosis and macrophage efferocytosis play pivotal roles in tackling bacterial threats. Specifically, HMGB1 activates NETosis through a TLR4-NF-κβ signaling pathway, while mtDNA triggers macrophage efferocytosis in a TLR9-dependent manner, both contributing to the amplification of antibacterial defenses though immune reaction

Text mining of the figure suggests these Homo sapiens genes: HMGB1, TLR4, TLR9, PRKAA2
